AKAP12
Organism: Homo sapiens
Identifier: Q02952
Protein name: A-kinase anchor protein 12

Regulation collected from pathway and interaction resources:
CDK1 (Cyclin-dependent kinase 1) activates AKAP12 [PhosphoSite, REACH, SIGNOR, Sparser, iPTMnet; PMID 23063527, 23787043, 24239028, 30414309]
ATR (Serine/threonine-protein kinase ATR) activates AKAP12 [PhosphoSite, REACH, RLIMS-P, SIGNOR, SPIKE, Sparser; PMID 27683220, 18077418]
ATM (Serine-protein kinase ATM) acts on AKAP12 [SPIKE; PMID 17525332]
CCNB1+CDK1 complex activates AKAP12 [SIGNOR; PMID 23063527]
GRK2 (G protein-coupled receptor kinase 2) acts on AKAP12 [HPRD, PhosphoPoint; PMID 11309381]
PRKACA (cAMP-dependent protein kinase catalytic subunit alpha) activates AKAP12 [PhosphoSite, SIGNOR, iPTMnet; PMID 14657015]
PRKCA (Protein kinase C alpha type) acts on AKAP12 [HPRD, PhosphoPoint; PMID 11316952]
Signalling regulators without a cited paper, each acts on AKAP12: MAPK1 [iPTMnet]
SP1 (Transcription factor Sp1) induces transcription of AKAP12 [ExTRI, NTNU.Curated; PMID 17626016, 20568114]
SP3 (Transcription factor Sp3) represses transcription of AKAP12 [ExTRI, NTNU.Curated; PMID 17626016, 20568114]
USF1 (Upstream stimulatory factor 1) represses transcription of AKAP12 [ExTRI, NTNU.Curated; PMID 17626016, 20568114]
AR (Androgen receptor) regulates transcription of AKAP12 [HTRIdb; PMID 20610535]
FOXP3 (Forkhead box protein P3) regulates transcription of AKAP12 [HTRIdb; PMID 20554955]
HDAC7 (Histone deacetylase 7) represses transcription of AKAP12 [TRRUST; PMID 22584896]
SRF (Serum response factor) induces transcription of AKAP12 [ExTRI, NTNU.Curated; PMID 15590635]
STAT3 (Signal transducer and activator of transcription 3) induces transcription of AKAP12 [ENCODE-proximal, ExTRI, NTNU.Curated, TRRUST, DoRothEA confidence D; PMID 22584896]
hsa-miR-183 targets the mRNA of AKAP12 [miRTarBase; PMID 20979053, 31632079]
hsa-miR-186 targets the mRNA of AKAP12 [miRTarBase; PMID 20979053]
Phosphorylation at Thr618 by CDK1 [PhosphoSite]
Phosphorylation at Ser627 by PRKACA [PhosphoSite, SIGNOR; PMID 14657015]
Phosphorylation at Ser696 by PRKACA [PhosphoSite, SIGNOR; PMID 14657015]
Phosphorylation at Ser698 by PRKACA [PhosphoSite, SIGNOR; PMID 14657015]
Phosphorylation at Ser732 by ATR [PhosphoSite, REACH, RLIMS-P, SIGNOR, Sparser; PMID 27683220]
Phosphorylation at Thr767 by CDK1 [PhosphoSite, REACH, SIGNOR, Sparser; PMID 23063527, 23787043, 24239028, 30414309]; CCNB1 [PhosphoSite, REACH, SIGNOR, Sparser; PMID 23063527, 23787043, 24239028, 30414309]
Phosphorylation at Ser772 by PRKACA [PhosphoSite, SIGNOR; PMID 14657015]
Binding partners, no direction known: ADRB2 [BioGRID, HPRD; PMID 9880537, 11309381]; EGFR [IntAct, Lit-BM-17; PMID 20029029, 31980649]; FHL1 [HINT, IntAct, Lit-BM-17; PMID 35271311, 21900206, 23414517]; PRKAR2A [HINT, HPRD, SPIKE; PMID 16642035, 35271311, 11316952, 12672969, 9497389]

Intercellular roles and location: intracellular